Type: chemical
Organism: Homo sapiens

Targets:
1. [this chemical] down-regulates the activity of RRM1 by chemical inhibition. PMID 7048062
2. [this chemical] down-regulates the activity of RRM2 by chemical inhibition. PMID 7048062

Regulator: (2R,3S,4S,5R)-2-(6-amino-2-fluoro-9-purinyl)-5-(hydroxymethyl)oxolane-3,4-diol
Identifier: CHEBI:94701